Relations of Homo sapiens CLTB in PhosphoSitePlus, through Pathway Commons

CLTB has its phosphorylation controlled by GRK2 [PMID 22704991].